ZNF691
Organism: Homo sapiens
Identifier: Q5VV52
Protein name: Zinc finger protein 691

Regulation collected from pathway and interaction resources:
1. AR (Androgen receptor) regulates transcription of ZNF691 [HTRIdb; PMID 20610535]
2. Binding partners, no direction known: HAP1 [HPRD, SPIKE; PMID 16169070, 16713569]

Intercellular roles and location: intracellular